glucomannan/chitin degradation locus of Chitinophaga pinensis DSM 2588 (PUL0442)
============================================================

Experimentally studied polysaccharide utilization locus (dbCAN-PUL).
Substrate: glucomannan/chitin
Direction: degradation
Organism: Chitinophaga pinensis DSM 2588
Genome: NC_013132.1 , 2681099-2699496
Loci: Cpin_2184-Cpin_2192
Evidence: mass spectrometry, high performance anion exchange chromatography, SDS-PAGE, recombinant protein expression, enzyme activity assay, substrate binding assay
PMID: 28069559+37493618
CAZyme families: GH16_3|CBM6,GH18|CBM6,GH18|GH18|CBM5
Paper: Proteomic insights into mannan degradation and protein secretion by the forest floor bacterium Chitinophaga pinensis. 28069559, J Proteomics. 2017 Mar 6;156:63-74. doi: 10.1016/j.jprot.2017.01.003. Epub 2017 Jan 6.

Together with fungi, saprophytic bacteria are central to the decomposition and recycling of biomass in forest environments. The Bacteroidetes phylum is abundant in diverse habitats, and several species have been shown to be able to deconstruct a wide variety of complex carbohydrates. The genus Chitinophaga is often enriched in hotspots of plant and microbial biomass degradation. We present a proteomic assessment of the ability of Chitinophaga pinensis to grow on and degrade mannan polysaccharides, using an agarose plate-based method of protein collection to minimise contamination with exopolysaccharides and proteins from lysed cells, and to reflect the realistic setting of growth on a solid surface. We show that select Polysaccharide Utilisation Loci (PULs) are expressed in different growth conditions, and identify enzymes that may be involved in mannan degradation. By comparing proteomic and enzymatic profiles, we show evidence for the induced expression of enzymes and PULs in cells grown on mannan polysaccharides compared with cells grown on glucose. In addition, we show that the secretion of putative biomass-degrading enzymes during growth on glucose comprises a system for nutrient scavenging, which employs constitutively produced enzymes. SIGNIFICANCE OF THIS STUDY: Chitinophaga pinensis belongs to a bacterial genus which is prominent in microbial communities in agricultural and forest environments, where plant and fungal biomass is intensively degraded. Such degradation is hugely significant in the recycling of carbon in the natural environment, and the enzymes responsible are of biotechnological relevance in emerging technologies involving the deconstruction of plant cell wall material. The bacterium has a comparatively large genome, which includes many uncharacterised carbohydrate-active enzymes. We present the first proteomic assessment of the biomass-degrading machinery of this species, focusing on mannan, an abundant plant cell wall hemicellulose. Our findings include the identification of several novel enzymes, which are promising targets for future biochemical characterisation. In addition, the data indicate the expression of specific Polysaccharide Utilisation Loci, induced in the presence of different growth substrates. We also highlight how a constitutive secretion of enzymes which deconstruct microbial biomass likely forms part of a nutrient scavenging process.

Genes in order:

CPIN_RS36525, 1-4089 (+): CAZyme, GH18 + GH18 + CBM5
CPIN_RS10950, 4292-5740 (+): T9SS type A sorting domain-containing protein
CPIN_RS10955, 5910-7520 (+): CAZyme, GH18 + CBM6
CPIN_RS10960, 7604-8770 (+): CAZyme, GH16_3 + CBM6
CPIN_RS36530, 8812-10890 (+): T9SS type A sorting domain-containing protein
CPIN_RS10975, 11178-11762 (+): transcription factor, GerE,DBD-SUPERFAMILY + 0043095
CPIN_RS10980, 11961-12968 (+): signal transduction protein, FecR
CPIN_RS10985, 13273-16932 (+): transporter, TC 1.B.14.6.2
CPIN_RS10990, 16944-18398 (+): RagB/SusD family nutrient uptake outer membrane protein